Elovl5, ELOVL family member 5, elongation of long chain fatty acids (yeast) (Mus musculus)
============================================================

Lipid-related gene in the LIPID MAPS Proteome Database (LMP003937). Gene ID 68801. UniProt Q8BHI7.

Synonyms: 1110059L23Rik; AI747313; AU043003; HELO1
Alternate names: elongation of very long chain fatty acids protein 5; ELOVL FA elongase 5; fatty acid elongase 1; ELOVL fatty acid elongase 5; 3-keto acyl-CoA synthase Elovl5; very-long-chain 3-oxoacyl-CoA synthase 5; homolog of yeast long chain polyunsaturated fatty acid elongation enzyme
Map Location: 9 E1 9
EC Number: 2.3.1.199
Catalytic Activity: A very-long-chain acyl-CoA + malonyl-CoA = CoA + a very-long-chain 3-oxoacyl-CoA + CO(2).
Function: Condensing enzyme that catalyzes the synthesis of monounsaturated and of polyunsaturated very long chain fatty acids. {ECO:0000250}.
Pathway: Lipid metabolism; polyunsaturated fatty acid biosynthesis.
Similarity: Belongs to the ELO family. {ECO:0000305}.
Subcellular Location: Endoplasmic reticulum membrane {ECO:0000305}; Multi-pass membrane protein {ECO:0000305}.
KEGG pathways: Biosynthesis of unsaturated fatty acids; Fatty acid elongation
Reactome pathways: Linoleic acid (LA) metabolism
GO function: fatty acid elongase activity (ISS)
GO process: fatty acid elongation, monounsaturated fatty acid (ISS); fatty acid elongation, polyunsaturated fatty acid (ISS); unsaturated fatty acid biosynthetic process (IEA); very long-chain fatty acid biosynthetic process (ISS)
GO component: endoplasmic reticulum (IEA); integral component of membrane (IEA)
Domains: ELO family